# ytlA to ytlD operon

Organism: Bacillus subtilis 168
Source: SubtiWiki

Genes in order:
1. ytlA (BSU_30595): putative ABC transporter (binding protein)
2. ytlC (BSU_30610): ABC transporter (ATP-binding protein)
3. ytlD (BSU_30620): ABC transporter (permease)

Sigma factor: sigK
